Peptidoglycan biosynthesis in Arthrobacter sp. (strain FB24)

Class: Cell wall biogenesis

Member: D-alanine--D-alanine ligase, gene ddl (Arth_2514), UniProt A0JXX3, EC 6.3.2.4
  2 D-alanine + ATP = D-alanyl-D-alanine + ADP + phosphate + H(+) [RHEA:11224]
  Cofactors: Mg(2+), Mn(2+)
  Location: Cytoplasm
  Evidence for the pathway: by sequence model
Member: Phospho-N-acetylmuramoyl-pentapeptide-transferase, gene mraY (Arth_1567), UniProt A0JV91, EC 2.7.8.13
  UDP-N-acetyl-alpha-D-muramoyl-L-alanyl-gamma-D-glutamyl-meso-2,6-diaminopimeloyl-D-alanyl-D-alanine + di-trans,octa-cis-undecaprenyl phosphate = di-trans,octa-cis-undecaprenyl diphospho-N-acetyl-alpha-D-muramoyl-L-alanyl-D-glutamyl-meso-2,6-diaminopimeloyl-D-alanyl-D-alanine + UMP [RHEA:28386]
  Cofactors: Mg(2+)
  Location: Cell membrane; Multi-pass membrane protein
  Function: Catalyzes the initial step of the lipid cycle reactions in the biosynthesis of the cell wall peptidoglycan: transfers peptidoglycan precursor phospho-MurNAc-pentapeptide from UDP-MurNAc-pentapeptide onto the lipid carrier undecaprenyl phosphate, yielding undecaprenyl-pyrophosphoryl-MurNAc-pentapeptide, known as lipid I.
  Evidence for the pathway: by sequence model
Member: UDP-N-acetylmuramate--L-alanine ligase, gene murC (Arth_1571), UniProt A0JV95, EC 6.3.2.8
  UDP-N-acetyl-alpha-D-muramate + L-alanine + ATP = UDP-N-acetyl-alpha-D-muramoyl-L-alanine + ADP + phosphate + H(+) [RHEA:23372]
  Location: Cytoplasm
  Function: Cell wall formation.
  Evidence for the pathway: by sequence model
Member: UDP-N-acetylglucosamine--N-acetylmuramyl-(pentapeptide) pyrophosphoryl-undecaprenol N-acetylglucosamine transferase, gene murG (Arth_1570), UniProt A0JV94, EC 2.4.1.227
  di-trans,octa-cis-undecaprenyl diphospho-N-acetyl-alpha-D-muramoyl-L-alanyl-D-glutamyl-meso-2,6-diaminopimeloyl-D-alanyl-D-alanine + UDP-N-acetyl-alpha-D-glucosamine = di-trans,octa-cis-undecaprenyl diphospho-[N-acetyl-alpha-D-glucosaminyl-(1->4)]-N-acetyl-alpha-D-muramoyl-L-alanyl-D-glutamyl-meso-2,6-diaminopimeloyl-D-alanyl-D-alanine + UDP + H(+) [RHEA:31227]
  Location: Cell membrane; Peripheral membrane protein; Cytoplasmic side
  Evidence for the pathway: by sequence model
